alpha-D-Man-(1->3)-[alpha-D-Man-(1->6)]-beta-D-Man-(1->4)-beta-D-GlcNAc-(1->4)-alpha-D-GlcNAc-diphosphodolichol (cpd43361) in ModelSEED biochemistry

Formed in:
- GDP-mannose + alpha-D-Man-(1->3)-beta-D-Man-(1->4)-beta-D-GlcNAc-(1->4)-alpha-D-GlcNAc-diphosphodolichol <=> GDP + H+ + alpha-D-Man-(1->3)-[alpha-D-Man-(1->6)]-beta-D-Man-(1->4)-beta-D-GlcNAc-(1->4)-alpha-D-GlcNAc-diphosphodolichol (rxn49883)
Consumed in:
- 2 GDP-mannose + alpha-D-Man-(1->3)-[alpha-D-Man-(1->6)]-beta-D-Man-(1->4)-beta-D-GlcNAc-(1->4)-alpha-D-GlcNAc-diphosphodolichol <=> 2 GDP + 2 H+ + alpha-D-Man-(1->2)-alpha-D-Man-(1->2)-alpha-D-Man-(1->3)-[alpha-D-Man-(1->6)]-beta-D-Man-(1->4)-beta-D-GlcNAc-(1->4)-alpha-D-GlcNAc-diphosphodolichol (rxn49884)